8-oxogeranial:NAD(P)+ oxidoreductase (cyclizing, cis-trans-nepetalactol forming)
KEGG reaction R12174

Equation:
(6E)-8-Oxogeranial + NADH + H+ <=> cis-trans-Nepetalactol + NAD+

Pathways:
Monoterpenoid biosynthesis (map00902)
Metabolic pathways (map01100)
Biosynthesis of secondary metabolites (map01110)

Orthologs:
(S)-8-oxocitronellyl enol synthase (CrISY, K20144)
